Relations of Homo sapiens UPF3AP2 in Comparative Toxicogenomics Database, through Pathway Commons

UPF3AP2 is affected by cadmium dichloride [PMID 26472689].